A KEGG ortholog group

Functional classification
KEGG Orthology (KO) > Not Included in Pathway or Brite > Unclassified: metabolism > Enzymes with EC numbers
Enzymes > 3. Hydrolases > 3.2  Glycosylases > 3.2.1  Glycosidases, i.e. enzymes that hydrolyse O- and S-glycosyl compounds > 3.2.1.164  this ortholog

The ortholog described above: galactan endo-1,6-beta-galactosidase
KEGG ortholog K18579
EC: 3.2.1.164

Cross-references
CAZy: GH5

References
Kotake T et al. Molecular cloning and expression in Escherichia coli of a Trichoderma viride endo-beta-(1-->6)-galactanase gene. Biochem J 377:749-55 (2004) PMID:14565843
